Curated chemical-gene interactions, Comparative Toxicogenomics Database
Organism: organism not stated

The compound results in decreased activity of protein:
- HDAC1, HDAC2, HDAC3 (PMID 22338096)

The compound results in increased expression of:
- SMPD1 (PMID 20061541)

Interactions in context:
- SLC16A1 protein results in increased transport of the compound (PMID 11953883, 16042588)

Compound: Butyrates (MeSH D002087)
